Curated chemical-gene interactions, Comparative Toxicogenomics Database
Organism: Mus musculus

The compound results in increased expression of mRNA:
- Alpl, Bmp2, Bmp6, Bmp7, Runx2, Sp7, Spp1 (PMID 24055767)
- Eno2, Map2, Smad1, Smad5, Smad9, Tubb3 (PMID 24929042)
- Bcl2, Cat, Sod2 (PMID 24072175)

The compound results in increased expression of protein:
- Eno2, Map2, Tubb3 (PMID 24929042)
- Cat, Sod2 (PMID 24072175)

The compound results in increased activity of protein:
- Alpl, Runx2 (PMID 24055767)

The compound results in decreased expression of mRNA:
- Hes1, Notch1 (PMID 24929042)

The compound results in decreased secretion of protein:
- Aoc1 (PMID 37530723)

The compound results in decreased expression of protein:
- Txnip (PMID 37530723)

Interactions in context:
- [furan co-treated with the compound] results in increased expression of ABCB11 mRNA (PMID 32251705)
- [the compound co-treated with cobaltous chloride] results in increased expression of ANGPTL4 mRNA (PMID 39197164)
- [the compound co-treated with cobaltous chloride] results in increased expression of ANGPTL4 protein (PMID 39197164)
- the compound inhibits the reaction [Doxorubicin results in increased expression of BAX mRNA] (PMID 24072175)
- the compound inhibits the reaction [furan results in increased cleavage of CASP1 protein] (PMID 34450210)
- the compound inhibits the reaction [furan results in increased cleavage of CASP12 protein] (PMID 34450210)
- the compound inhibits the reaction [furan results in decreased activity of CAT protein] (PMID 34450210)
- the compound inhibits the reaction [furan results in decreased expression of CAT mRNA] (PMID 34450210)
- the compound inhibits the reaction [Streptozocin results in decreased activity of CAT protein] (PMID 31682803)
- the compound inhibits the reaction [Streptozocin results in decreased expression of CDH2 protein] (PMID 31682803)
- the compound inhibits the reaction [Streptozocin results in decreased expression of CLDN11 protein] (PMID 31682803)
- [cobaltous chloride co-treated with the compound] results in increased expression of CTSK mRNA (PMID 39197164)
- the compound inhibits the reaction [furan results in increased expression of CYP2E1 protein] (PMID 34450210)
- the compound inhibits the reaction [furan results in decreased expression of CYP7A1 mRNA] (PMID 32251705)
- the compound inhibits the reaction [furan results in increased expression of DDIT3 mRNA] (PMID 34450210)
- the compound inhibits the reaction [furan results in increased expression of DDIT3 protein] (PMID 34450210)
- N-(N-(3,5-difluorophenacetyl)alanyl)phenylglycine tert-butyl ester promotes the reaction [the compound results in increased expression of ENO2 mRNA] (PMID 24929042)
- NOG protein inhibits the reaction [the compound results in increased expression of ENO2 mRNA] (PMID 24929042)
- NOG protein inhibits the reaction [the compound results in increased expression of ENO2 protein] (PMID 24929042)
- the compound inhibits the reaction [furan results in increased phosphorylation of ERN1 protein] (PMID 34450210)
- [furan co-treated with the compound] results in increased expression of FGF15 mRNA (PMID 32251705)
- [the compound co-treated with cobaltous chloride] results in increased expression of and results in increased localization of HIF1A protein (PMID 39197164)
- [the compound co-treated with cobaltous chloride] results in increased expression of HIF1A mRNA (PMID 39197164)
- the compound inhibits the reaction [furan results in increased expression of HSPA5 mRNA] (PMID 34450210)
- the compound inhibits the reaction [furan results in increased expression of HSPA5 protein] (PMID 34450210)
- the compound inhibits the reaction [furan results in increased expression of IL18 mRNA] (PMID 34450210)
- the compound inhibits the reaction [furan results in increased expression of IL18 protein] (PMID 34450210)
- the compound inhibits the reaction [furan results in increased expression of IL1B mRNA] (PMID 34450210)
- the compound inhibits the reaction [furan results in increased expression of IL1B protein] (PMID 34450210)
- the compound results in decreased secretion of and results in decreased expression of IL1B protein (PMID 37530723)
- [the compound co-treated with cobaltous chloride] results in increased expression of IL6 mRNA (PMID 39197164)
- [the compound co-treated with cobaltous chloride] results in increased expression of IL6 protein (PMID 39197164)
- the compound inhibits the reaction [furan results in increased expression of IL6 mRNA] (PMID 34450210)
- the compound results in decreased secretion of and results in decreased expression of IL6 protein (PMID 37530723)
- N-(N-(3,5-difluorophenacetyl)alanyl)phenylglycine tert-butyl ester promotes the reaction [the compound results in increased expression of MAP2 mRNA] (PMID 24929042)
- NOG protein inhibits the reaction [the compound results in increased expression of MAP2 mRNA] (PMID 24929042)
- NOG protein inhibits the reaction [the compound results in increased expression of MAP2 protein] (PMID 24929042)
- the compound inhibits the reaction [furan results in increased phosphorylation of MAP3K5 protein] (PMID 34450210)
- the compound inhibits the reaction [furan results in increased phosphorylation of MAPK1 protein] (PMID 34450210)
- the compound inhibits the reaction [furan results in increased phosphorylation of MAPK3 protein] (PMID 34450210)
- the compound inhibits the reaction [furan results in increased phosphorylation of MAPK8 protein] (PMID 34450210)
- [cobaltous chloride co-treated with the compound] results in increased expression of MMP9 mRNA (PMID 39197164)
- the compound inhibits the reaction [furan results in increased phosphorylation of NFKBIA protein] (PMID 34450210)
- the compound inhibits the reaction [furan results in increased expression of NLRP3 protein] (PMID 34450210)
- NOG protein inhibits the reaction [the compound results in increased expression of TUBB3 mRNA] (PMID 24929042)
- NOG protein inhibits the reaction [the compound results in increased expression of TUBB3 protein] (PMID 24929042)
- the compound inhibits the reaction [Doxorubicin results in increased expression of NOX1 mRNA] (PMID 24072175)
- the compound inhibits the reaction [furan results in increased expression of NR0B2 mRNA] (PMID 32251705)
- the compound affects the reaction [furan affects the expression of NR1H4 mRNA] (PMID 32251705)
- the compound affects the reaction [furan results in decreased expression of OCLN protein] (PMID 32251705)
- the compound inhibits the reaction [Streptozocin results in decreased expression of OCLN protein] (PMID 31682803)
- the compound results in increased phosphorylation of [PRKAA1 protein binds to PRKAA2 protein] (PMID 37530723)
- the compound inhibits the reaction [furan results in increased expression of PYCARD protein] (PMID 34450210)
- the compound inhibits the reaction [furan results in increased phosphorylation of RELA protein] (PMID 34450210)
- the compound results in increased phosphorylation of and results in increased expression of SMAD1 protein (PMID 24929042)
- the compound results in increased phosphorylation of and results in increased expression of SMAD5 protein (PMID 24929042)
- the compound results in increased phosphorylation of and results in increased expression of SMAD9 protein (PMID 24929042)
- the compound inhibits the reaction [furan results in decreased expression of SOD1 mRNA] (PMID 34450210)
- the compound inhibits the reaction [furan results in decreased expression of TJP1 protein] (PMID 32251705)
- the compound inhibits the reaction [Streptozocin results in decreased expression of TJP1 protein] (PMID 31682803)
- the compound inhibits the reaction [furan results in increased expression of TNF mRNA] (PMID 34450210)
- the compound results in decreased secretion of and results in decreased expression of TNF protein (PMID 37530723)
- [cobaltous chloride co-treated with the compound] results in increased expression of TNFRSF11A mRNA (PMID 39197164)
- the compound inhibits the reaction [furan results in increased expression of TRAF2 protein] (PMID 34450210)
- [cobaltous chloride co-treated with the compound] results in increased expression of and results in increased activity of TRAP1 protein (PMID 39197164)
- [cobaltous chloride co-treated with the compound] results in increased expression of TRAP1 mRNA (PMID 39197164)
- N-(N-(3,5-difluorophenacetyl)alanyl)phenylglycine tert-butyl ester promotes the reaction [the compound results in increased expression of TUBB3 mRNA] (PMID 24929042)
- the compound inhibits the reaction [furan results in increased expression of XBP1 protein] (PMID 34450210)

Effects on cell and tissue processes:
- the compound results in increased apoptotic process, in Spleen, T-Lymphocytes, Cells, Cultured (PMID 28189478)
- the compound inhibits the reaction [Streptozocin results in decreased basement membrane organization], in Sertoli Cells (PMID 31682803)
- the compound affects BMP signaling pathway (PMID 24055767)
- [the compound affects BMP signaling pathway] which results in increased osteoblast differentiation (PMID 24055767)
- the compound inhibits the reaction [[cobaltous chloride co-treated with NGF protein] results in decreased cell population proliferation], in PC12 Cells (PMID 24989011)
- the compound results in decreased cell population proliferation, in Mesoderm, Stem Cells (PMID 24929042)
- the compound results in increased cell population proliferation, in Mesenchymal Stem Cells, Cell Line (PMID 24055767)
- the compound results in increased cell population proliferation, in Osteoblasts, Cell Line (PMID 24055767)
- the compound inhibits the reaction [Streptozocin results in increased cellular response to DNA damage stimulus], in Testis (PMID 31682803)
- the compound inhibits the reaction [[furan affects deoxycytidine metabolic process] which results in decreased abundance of Deoxycytidine], in Liver (PMID 34450210)
- the compound inhibits the reaction [[furan affects deoxyguanosine metabolic process] which results in decreased abundance of Deoxyguanosine], in Liver (PMID 34450210)
- the compound inhibits the reaction [Streptozocin results in decreased establishment of Sertoli cell barrier], in Sertoli Cells (PMID 31682803)
- the compound inhibits the reaction [[furan affects glutamate metabolic process] which results in increased abundance of Glutamic Acid], in Liver (PMID 34450210)
- the compound inhibits the reaction [Streptozocin results in decreased glutathione biosynthetic process], in Testis (PMID 31682803)
- the compound inhibits the reaction [[Streptozocin results in decreased glutathione biosynthetic process] which results in decreased abundance of Glutathione], in Testis (PMID 31682803)
- the compound inhibits the reaction [[furan affects glutathione metabolic process] which results in decreased abundance of Glutathione], in Liver (PMID 34450210)
- the compound inhibits the reaction [furan results in increased inflammatory response], in Liver (PMID 34450210)
- the compound inhibits the reaction [[furan affects lipid catabolic process] which results in increased abundance of Malondialdehyde], in Liver (PMID 34450210)
- the compound inhibits the reaction [[Streptozocin results in increased lipid catabolic process] which results in increased abundance of Malondialdehyde], in Testis (PMID 31682803)
- the compound inhibits the reaction [[Streptozocin results in decreased male gonad development] which results in increased vacuole organization], in Testis, Seminiferous Tubules (PMID 31682803)
- the compound results in increased negative regulation of inflammatory response, in Serum, Intestines (PMID 37530723)
- the compound results in increased negative regulation of necrotic cell death, in Intestines (PMID 37530723)
- N-(N-(3,5-difluorophenacetyl)alanyl)phenylglycine tert-butyl ester promotes the reaction [the compound results in increased neuron differentiation], in Mesoderm, Stem Cells (PMID 24929042)
- NOG protein inhibits the reaction [the compound results in increased neuron differentiation], in Mesoderm, Stem Cells (PMID 24929042)
- the compound results in increased neuron differentiation, in Mesoderm, Stem Cells (PMID 24929042)
- dorsomorphin inhibits the reaction [the compound results in increased ossification], in Mesenchymal Stem Cells, Cell Line (PMID 24055767)
- NOG protein inhibits the reaction [the compound results in increased ossification], in Mesenchymal Stem Cells, Cell Line (PMID 24055767)
- the compound results in increased ossification, in Mesenchymal Stem Cells, Cell Line (PMID 24055767)
- dorsomorphin inhibits the reaction [the compound results in increased osteoblast differentiation], in Mesenchymal Stem Cells, Cell Line (PMID 24055767)
- NOG protein inhibits the reaction [the compound results in increased osteoblast differentiation], in Mesenchymal Stem Cells, Cell Line (PMID 24055767)
- the compound results in increased osteoblast differentiation, in Mesenchymal Stem Cells, Cell Line (PMID 24055767)
- the compound results in increased osteoblast differentiation, in Osteoblasts, Cell Line (PMID 24055767)
- the compound affects positive regulation of alkaline phosphatase activity, in Mesenchymal Stem Cells, Cell Line (PMID 24055767)
- the compound affects positive regulation of alkaline phosphatase activity, in Osteoblasts, Cell Line (PMID 24055767)
- the compound inhibits the reaction [Doxorubicin results in increased positive regulation of apoptotic process], in Myocytes, Cardiac (PMID 24072175)
- [cobaltous chloride co-treated with the compound] results in increased positive regulation of bone resorption, in Macrophages, Cell Line, Tumor (PMID 39197164)
- HIF1A protein promotes the reaction [[cobaltous chloride co-treated with the compound] results in increased positive regulation of bone resorption], in Leg Bones, Femur, Tibia, Bone Marrow, Macrophages, Osteoclasts (PMID 39197164)
- the compound inhibits the reaction [Doxorubicin results in increased positive regulation of necrotic cell death], in Myocytes, Cardiac (PMID 24072175)
- [cobaltous chloride co-treated with the compound] results in increased positive regulation of osteoclast differentiation, in Leg Bones, Femur, Tibia, Bone Marrow, Macrophages, Osteoclasts (PMID 39197164)
- HIF1A protein promotes the reaction [[cobaltous chloride co-treated with the compound] results in increased positive regulation of osteoclast differentiation], in Leg Bones, Femur, Tibia, Bone Marrow, Macrophages, Osteoclasts (PMID 39197164)
- [cobaltous chloride co-treated with the compound] results in increased positive regulation of osteoclast proliferation, in Leg Bones, Femur, Tibia, Bone Marrow, Macrophages, Osteoclasts (PMID 39197164)
- HIF1A protein promotes the reaction [[cobaltous chloride co-treated with the compound] results in increased positive regulation of osteoclast proliferation], in Leg Bones, Femur, Tibia, Bone Marrow, Macrophages, Osteoclasts (PMID 39197164)
- the compound inhibits the reaction [Streptozocin results in increased reactive oxygen species biosynthetic process], in Testis (PMID 31682803)
- the compound inhibits the reaction [[cobaltous chloride co-treated with NGF protein] results in increased reactive oxygen species metabolic process], in PC12 Cells (PMID 24989011)
- the compound inhibits the reaction [furan results in decreased superoxide dismutase activity], in Liver (PMID 34450210)
- the compound inhibits the reaction [Streptozocin results in decreased superoxide dismutase activity], in Testis (PMID 31682803)
- the compound affects the reaction [[furan affects xenobiotic metabolic process] which results in increased abundance of Ethylmorphine], in Liver (PMID 32251705)
- the compound inhibits the reaction [[furan affects xenobiotic metabolic process] which results in decreased abundance of 2'-deoxyguanosine 5'-phosphate], in Liver (PMID 32251705)
- the compound inhibits the reaction [[furan affects xenobiotic metabolic process] which results in decreased abundance of 5'-methylthioadenosine], in Liver (PMID 32251705)
- the compound inhibits the reaction [[furan affects xenobiotic metabolic process] which results in decreased abundance of Adenosine Diphosphate Ribose], in Liver (PMID 32251705)
- the compound inhibits the reaction [[furan affects xenobiotic metabolic process] which results in decreased abundance of Cytidine], in Liver (PMID 32251705)
- the compound inhibits the reaction [[furan affects xenobiotic metabolic process] which results in decreased abundance of Cytidine Diphosphate Choline], in Liver (PMID 32251705)
- the compound inhibits the reaction [[furan affects xenobiotic metabolic process] which results in decreased abundance of glycerophosphoethanolamine], in Liver (PMID 32251705)
- the compound inhibits the reaction [[furan affects xenobiotic metabolic process] which results in decreased abundance of Glycocholic Acid], in Liver (PMID 32251705)
- the compound inhibits the reaction [[furan affects xenobiotic metabolic process] which results in decreased abundance of maltopentaose], in Liver (PMID 32251705)
- the compound inhibits the reaction [[furan affects xenobiotic metabolic process] which results in decreased abundance of maltotriose], in Liver (PMID 32251705)
- the compound inhibits the reaction [[furan affects xenobiotic metabolic process] which results in decreased abundance of NAD], in Liver (PMID 32251705)
- the compound inhibits the reaction [[furan affects xenobiotic metabolic process] which results in decreased abundance of N-isovalerylglycine], in Liver (PMID 32251705)
- the compound inhibits the reaction [[furan affects xenobiotic metabolic process] which results in decreased abundance of saccharopine], in Liver (PMID 32251705)
- the compound inhibits the reaction [[furan affects xenobiotic metabolic process] which results in decreased abundance of stachyose], in Liver (PMID 32251705)
- the compound inhibits the reaction [[furan affects xenobiotic metabolic process] which results in decreased abundance of Taurocholic Acid], in Liver (PMID 32251705)
- the compound inhibits the reaction [[furan affects xenobiotic metabolic process] which results in decreased abundance of Taurodeoxycholic Acid], in Liver (PMID 32251705)
- the compound inhibits the reaction [[furan affects xenobiotic metabolic process] which results in decreased abundance of Theobromine], in Liver (PMID 32251705)
- the compound inhibits the reaction [[furan affects xenobiotic metabolic process] which results in increased abundance of Adenosine Triphosphate], in Liver (PMID 32251705)
- the compound inhibits the reaction [[furan affects xenobiotic metabolic process] which results in increased abundance of Glucose], in Liver (PMID 32251705)
- the compound inhibits the reaction [[furan affects xenobiotic metabolic process] which results in increased abundance of linoleoyl ethanolamide], in Liver (PMID 32251705)
- the compound inhibits the reaction [[furan affects xenobiotic metabolic process] which results in increased abundance of Taurine], in Liver (PMID 32251705)

Compound: rhodioloside (MeSH C009172)
